Relations between molecules in a Homo sapiens pathway from PANTHER.
Pathway Commons derived these pairs by rule from the database's reactions. Any PMIDs belong to those reactions, and may not test the pair.

2-oxoglutarate(2-) is consumed under control of ABAT [PMID 7721088, 7851425, 10407778, 11238307, 15304357].
gamma-aminobutyrate is consumed under control of ABAT.
succinic semialdehyde is used to produce succinate salt.
Each of 2-oxoglutarate(2-), gamma-aminobutyrate is used to produce glutamate(2-), succinic semialdehyde.
ABAT controls production of glutamate(2-), succinic semialdehyde.
2-oxoglutarate(2-) reacts with gamma-aminobutyrate.

Genes (1): ABAT
Small molecules (5): 2-oxoglutarate(2-); gamma-aminobutyrate; glutamate(2-); succinate salt; succinic semialdehyde

Pathway: Aminobutyrate degradation